Pathway figure: Microbiota‐derived extracellular vesicles in interkingdom communication in the gut
Paper: Microbiota‐derived extracellular vesicles in interkingdom communication in the gut. Natalia Díaz‐Garrido, et al. J Extracell Vesicles. 2021 Nov;10(13):e12161. PMC8568775, F4

Caption: Schematic picture summarizing the immunomodulatory effects elicited by microbiota‐derived BEVs in the gut. The drawing shows the intestinal epithelium covered with the mucin layer that prevents access of luminal microbes while allowing passage of BEVs. Immune cells (lymphocytes, macrophages and dendritic cells) in the lamina propria are shown below the epithelial monolayer. Microbiota derived BEVs exert immune modulation by two main mechanisms. (i) Undirect activation of immune cells through the intestinal epithelium (left scheme). Internalized EVs by intestinal epithelial cells (IECs) activate the cytosolic receptor NOD1 that triggers secretion of immune effectors, which in turn stimulate gut‐associated lymphoid cells to produce a wide range of cytokines. Activation of the NOD1 signalling pathway by microbiota BEVs is shown encircled in more detail. BEVs are internalized through clathrin‐mediated endocytosis and recruit NOD1 (grey cylinders) to early endosomes. Activated NOD1 interacts with the specific kinase RIP2 (red circles), which leads to NF‐kB activation and the subsequent upregulation of host genes involved in the inflammatory response (IL‐6, IL‐8). (ii) Direct activation of gut resident immune cells by microbiota BEVs that leads to secretion of immune mediators and secretory IgA (middle scheme). In addition to direct interaction with microbiota BEVs that reach the gut‐associated lymphoid tissue via transcytosis across M cells, dendritic cells (DCs) also interact with luminal BEVs by extending pseudopodia across the epithelial cell layer (right scheme). Studies with several gut microbiota species revealed that BEVs activate DCs in a strain‐specific manner. Differential regulation of miRNAs in DCs is one of the regulatory mechanisms involved in the specific immunomodulatory effects of BEVs isolated from probiotic and commensal E. coli is (highlighted in the adjacent violet circle). In conclusion, DCs integrate incoming signals delivered by microbiota BEVs and set up specific programs that promote differentiation of naïve T cells into effector T cells (Th1, Th2, Th17, Th22) or regulatory T cells (Treg), thus allowing coordination of suitable T cell responses
